Scarf2: innate immunity interactions
Curated in InnateDB. Organism: Mus musculus.

- Complex of 291 interactors (physical association; G3bp1 rna, Mug1 rna, Sepsecs rna, Kif24 rna, Rtn3 rna, Tmem210 rna, Bpifb5 rna, Bcas1 rna, Mamld1 rna, 4933411K16Rik rna, Mfge8 rna, Tead3 rna, Cope rna, P4htm rna, Dnttip1 rna, Rab11fip2 rna, Dnajc10 rna, Src rna, Fbxo28 rna, Fstl4 rna, Mrpl15 rna, Zc3h10 rna, Mob3b rna, Mt4 rna, Bdkrb1 rna, Hmox1 rna, 6030452D12Rik rna, Ubr3 rna, Ikbke rna, Ctnna1 rna, Dcaf7 rna, Kndc1 rna, Camk1g rna, Dcaf5 rna, Hira rna, Ranbp2 rna, Kpnb1 rna, Mink1 rna, BC025446 rna, 1700019G17Rik rna, Ddx17 rna, Taar9 rna, Pgf rna, Mapk8ip2 rna, Rps2 rna, Slc25a4 rna, Chid1 rna, Slc25a1 rna, Pycrl rna, Tmprss3 rna, Gm6460 rna, Draxin rna, Tnxb rna, Fus rna, Rangap1 rna, Stk17b rna, Gtpbp6 rna, Fgfr4 rna, Miox rna, 2310061C15Rik rna, Tnrc6c rna, Nlrc5 rna, Epn1 rna, Dlst rna, Neu1 rna, Asb13 rna, Rere rna, Luc7l2 rna, Srsf1 rna, Ccnc rna, Ebf4 rna, Chd4 rna, Mknk2 rna, Hadh rna, Scarf2 rna, 2310036O22Rik rna, Acsf2 rna, Cxcr4 rna, Ddi2 rna, Mtch2 rna, Zfp692 rna, Ifngr2 rna, March6 rna, Rundc3a rna, Snhg3 rna, Kpna2 rna, Sox15 rna, BC005537 rna, Hdac10 rna, Pcsk7 rna, Npm3 rna, Pfkl rna, Gabarap rna, Serpina10 rna, Ddx51 rna, Sdk2 rna, Csnk1g2 rna, Pi4ka rna, Rnf115 rna, Sumo3 rna, Gnpat rna, Masp2 rna, Tbrg4 rna, Vamp2 rna, Sdf2l1 rna, Alg9 rna, Cth rna, Parvg rna, Tssk5 rna, Sh3rf1 rna, Zranb2 rna, Sec24c rna, Recql5 rna, Psmd6 rna, Parl rna, Rsl24d1 rna, Rnf5 rna, Mdn1 rna, Rab4b rna, Rexo1 rna, Thumpd3 rna, Atp13a2 rna, Pou2af1 rna, Timm23 rna, Chd3 rna, Tmbim6 rna, Ifrd2 rna, Srsf5 rna, Gnas rna, Smg5 rna, Hnrnpab rna, Mal rna, Pex19 rna, Srpr rna, Rnf4 rna, Olfr1163 rna, Traf2 rna, Bap1 rna, Aspa rna, Shisa5 rna, Acaca rna, Ddx50 rna, Olfr684 rna, Rbx1 rna, Coq6 rna, Dtnb rna, Eif4g1 rna, Morc2a rna, Opn5 rna, Anapc2 rna, Lrrc33 rna, Rabggtb rna, Pdia6 rna, Tcf3 rna, Glt8d1 rna, Wdr61 rna, Inhbb rna, Adnp2 rna, Ilf3 rna, Ubp1 rna, Ranbp3 rna, R3hdm1 rna, Mcm7 rna, Xrn2 rna, Hiat1 rna, Mcm4 rna, Pa2g4 rna, P2rx4 rna, Dand5 rna, Slc29a1 rna, Elovl1 rna, Ccna2 rna, Rbm38 rna, Dtymk rna, Appbp2 rna, ORF61 rna, Mef2d rna, Mkrn1 rna, Tkt rna, Ddx49 rna, Dgkz rna, Amy1 rna, Nat10 rna, Ankzf1 rna, Cabin1 rna, Ptp4a2 rna, Lactb2 rna, Pml rna, Imp3 rna, Polr2d rna, Bst2 rna, Emd rna, 2010204K13Rik rna, D4Wsu53e rna, Lrrc71 rna, Rcl1 rna, Arhgap23 rna, Ahcy rna, Bhlhe40 rna, Cyb5r1 rna, Bag3 rna, Ivns1abp rna, Lphn1 rna, Ak2 rna, Spcs3 rna, Tug1 rna, Nedd8 rna, B4galt1 rna, Pitpnm2 rna, 2410001C21Rik rna, Actc1 rna, Rasal1 rna, Rnf123 rna, TDPOZ1 rna, 1300001I01Rik rna, Xrcc6bp1 rna, Rer1 rna, Cyb5b rna, Pcnp rna, Stmn1 rna, Nup62 rna, Gna11 rna, Ncapd2 rna, Dpp7 rna, Vipas39 rna, Arfgap1 rna, Cd72 rna, Mll2 rna, Klhdc2 rna, Mll3 rna, Rmnd1 rna, 2810008D09Rik rna, Wdr77 rna, Slc35c2 rna, Tlk2 rna, Pdcd6 rna, Irf3 rna, Rgl2 rna, Rrnad1 rna, Clk1 rna, BC005624 rna, Zcchc17 rna, Fermt3 rna, Dync1li1 rna, Ing4 rna, Ace rna, Mettl22 rna, Tef rna, Dnaja3 rna, Pafah1b3 rna, Pdcd11 rna, Atp2a1 rna, Sall1 rna, Ctsa rna, Atg4d rna, Rbm6 rna, Slc25a12 rna, Psmb7 rna, Dctn2 rna, Ino80 rna, Chtop rna, Fbxl3 rna, Bmi1 rna, Csnk1d rna, Arl1 rna, Clcn4-2 rna, Tuba3a rna, Oxct1 rna, Trim25 rna, Tbc1d23 rna, Pnp rna, Mbtd1 rna, Trim11 rna, Akt3 rna, Kif1c rna, Prpsap1 rna, Smap2 rna, Larp1 rna, Olfr456 rna, Supt4h1 rna, Spata2 rna, Uhrf1bp1l rna, Sae1 rna). rna immunoprecipitation, B cell, spleen, PMID 23553835